MNXR129694: L-gulonate 3-dehydrogenase

Reaction: L-gulonate (MNXM1927) + NADP(+) (MNXM5) = H(+) (MNXM1) + 3-dehydro-L-gulonate (MNXM736) + NADPH (MNXM738702)
Mass and charge balanced.
EC numbers: 1.1.1.45 (L-gulonate 3-dehydrogenase)

The same reaction in each source database:
- SABIO-RK 10410: NADP+ + L-Gulonate = H+ + NADPH + 3-Dehydro-L-gulonate
